Pathway: phospholipid metabolism
Organism: Sodalis glossinidius (strain morsitans)

Class: Lipid metabolism

Member: Phosphate acyltransferase, gene plsX (SG1057), UniProt Q2NU43, EC 2.3.1.274
  a fatty acyl-[ACP] + phosphate = an acyl phosphate + holo-[ACP] [RHEA:42292]
  Location: Cytoplasm
  Function: Catalyzes the reversible formation of acyl-phosphate (acyl-PO(4)) from acyl-[acyl-carrier-protein] (acyl-ACP). This enzyme utilizes acyl-ACP as fatty acyl donor, but not acyl-CoA.
  Evidence for the pathway: by sequence model
Member: Glycerol-3-phosphate acyltransferase, gene plsY (SG0255), UniProt Q2NWE5, EC 2.3.1.275
  an acyl phosphate + sn-glycerol 3-phosphate = a 1-acyl-sn-glycero-3-phosphate + phosphate [RHEA:34075]
  Location: Cell inner membrane; Multi-pass membrane protein
  Function: Catalyzes the transfer of an acyl group from acyl-phosphate (acyl-PO(4)) to glycerol-3-phosphate (G3P) to form lysophosphatidic acid (LPA). This enzyme utilizes acyl-phosphate as fatty acyl donor, but not acyl-CoA or acyl-ACP.
  Evidence for the pathway: by sequence model
